ZNF725P (Homo sapiens): relations recorded in Comparative Toxicogenomics Database

ZNF725P is affected by sodium arsenite [PMID 34032870].